Relations of Homo sapiens FUCA1 in Recon X, through Pathway Commons
Pathway Commons derived these pairs by rule from the database's reactions. Any PMIDs belong to those reactions, and may not test the pair.

FUCA1 catalyses a step that precedes the step catalysed by AGA [PMID 1703489, 1769200, 2401370, 2803312, 2983333, 8002961 and 1 more].
FUCA1 controls production of L-fucose [PMID 1769200, 2803312, 2983333, 11870229].